ASB3 (Homo sapiens): relations recorded in Comparative Toxicogenomics Database
Gene-to-gene relations here were derived automatically, often by joining two papers through a shared chemical. They need not mean that one gene acts on the other.

ASB3 has its state changed by AQP7 [PMID 11972053, 32406909]; AQP9 [PMID 11972053, 19341753, 32406909]; AS3MT [PMID 28537708, 32406909]; CTSL [PMID 23968587, 32406909]; GSTO1 [PMID 16930657, 32406909]; PNP [PMID 12928150, 19248796, 32406909]; SLCO1B1 [PMID 16479312, 32406909].
ASB3 is affected by 2-methylcholine [PMID 21179406]; Aflatoxin B2 alpha [PMID 30157460]; CGP 52608 [PMID 28238834]; Resveratrol [PMID 23557933]; aflatoxin B1 [PMID 27153756]; all-trans-retinoic acid [PMID 23724009]; arsenite(3-) [PMID 32406909]; benzo[a]pyrene diol epoxide I [PMID 26238291]; bisphenol A [PMID 31601247]; cyclosporin A [PMID 20106945, 25562108, 27989131]; ethyl methanesulfonate [PMID 23649840]; fulvestrant [PMID 31601247]; methyl methanesulfonate [PMID 23649840]; ozone [PMID 28652203]; rotenone [PMID 33512557]; tunicamycin [PMID 22378314]; valproic acid [PMID 23179753, 25979313, 28001369, 29154799].
ASB3 is in a complex with G3BP1; RORA.